Phospholipid metabolism in Cavia porcellus (Guinea pig)

Class: Lipid metabolism

Member: Phospholipid phosphatase 1, gene PLPP1, UniProt O88956, EC 3.1.3.-, 3.1.3.106, 3.1.3.4, 3.6.1.75
  a 1,2-diacyl-sn-glycero-3-phosphate + H2O => a 1,2-diacyl-sn-glycerol + phosphate [RHEA:27429] PMID:18215144
  1,2-dihexadecanoyl-sn-glycero-3-phosphate + H2O => 1,2-dihexadecanoyl-sn-glycerol + phosphate [RHEA:43236]
  1,2-di-(9Z-octadecenoyl)-sn-glycero-3-phosphate + H2O => 1,2-di-(9Z-octadecenoyl)-sn-glycerol + phosphate [RHEA:43244]
  a monoacyl-sn-glycero-3-phosphate + H2O => a monoacylglycerol + phosphate [RHEA:46736]
  (9Z)-octadecenoyl-sn-glycero-3-phosphate + H2O => (9Z-octadecenoyl)-glycerol + phosphate [RHEA:50884]
  a 1-acyl-sn-glycero-3-phosphate + H2O => a 1-acyl-sn-glycerol + phosphate [RHEA:33155]
  1-(9Z-octadecenoyl)-sn-glycero-3-phosphate + H2O => 1-(9Z-octadecenoyl)-sn-glycerol + phosphate [RHEA:39835]
  a 1,2-diacyl-sn-glycerol 3-diphosphate + H2O => a 1,2-diacyl-sn-glycero-3-phosphate + phosphate + H(+) [RHEA:27449]
  sphing-4-enine 1-phosphate + H2O => sphing-4-enine + phosphate [RHEA:27518]
  an N-acylsphing-4-enine 1-phosphate + H2O => an N-acylsphing-4-enine + phosphate [RHEA:33743]
  N-(octanoyl)-sphing-4-enine-1-phosphate + H2O => N-octanoylsphing-4-enine + phosphate [RHEA:62040]
  N-(9Z-octadecenoyl)-ethanolamine phosphate + H2O => N-(9Z-octadecenoyl) ethanolamine + phosphate [RHEA:62160]
  1-hexadecanoyl-2-(9Z-octadecenoyl)-sn-glycero-3-phosphate + H2O => 1-hexadecanoyl-2-(9Z-octadecenoyl)-sn-glycerol + phosphate [RHEA:41255]
  Regulation: Magnesium-independent phospholipid phosphatase. Insensitive to N-ethylmaleimide.
  Location: Cell membrane; Multi-pass membrane protein. Apical cell membrane; Multi-pass membrane protein. Membrane raft; Multi-pass membrane protein. Membrane, caveola; Multi-pass membrane protein
  Function: Magnesium-independent phospholipid phosphatase of the plasma membrane that catalyzes the dephosphorylation of a variety of glycerolipid and sphingolipid phosphate esters including phosphatidate/PA, lysophosphatidate/LPA, diacylglycerol pyrophosphate/DGPP, sphingosine 1-phosphate/S1P and ceramide 1-phosphate/C1P (PubMed:18215144). Also acts on N-oleoyl ethanolamine phosphate/N-(9Z-octadecenoyl)-ethanolamine phosphate, a potential physiological compound (By similarity). Through its extracellular phosphatase activity allows both the hydrolysis and the cellular uptake of these bioactive lipid mediators from the milieu, regulating signal transduction in different cellular processes (By similarity). It is for instance essential for the extracellular hydrolysis of S1P and subsequent conversion into intracellular S1P (By similarity). Involved in the regulation of inflammation, platelets activation, cell proliferation and migration among other processes (By similarity). May also have an intracellular activity to regulate phospholipid-mediated signaling pathways (By similarity).
  Evidence for the pathway: experimental (PMID:18215144)
